Belnacasan (USAN/INN)
KEGG drug D10416

## Properties
- Formula: C24H33ClN4O6
- Exact mass: 508.2089
- Mol weight: 508.99

## Efficacy
- Antiepileptic, Caspase 1 inhibitor

## Targets
- CASP1

## Pathways of the targets
- NOD-like receptor signaling pathway (hsa04621)
- Cytosolic DNA-sensing pathway (hsa04623)
- Amyotrophic lateral sclerosis (hsa05014)

## Classification
- Target-based classification of drugs > Enzymes > Hydrolases (EC3) > Cysteine peptidases > CASP1

## Comment
- Treatment of epilepsy

## Cross-references
- CAS: 273404-37-8
- PubChem: 172232509
- ChEBI: 188567
